Pol delta Is Required for Lagging-Strand Synthesis
Organism: Saccharomyces cerevisiae S288C
Type: Gene Ontology causal activity model

Activities:
1. activity of CPX-2101 [direct assay: PMID 27989442]
   part of: lagging strand elongation [PMID 27989442]

Gene products: CPX-2101